Glutathione S-transferase Mu 5 (gene GSTM5, UniProt P46439, HMDBP00820, locus 1p13.3); also called GST class-mu 5, GSTM5-5

Organism: Homo sapiens
Type: enzyme
EC: 2.5.1.18
Location: Cytoplasm
General function: Involved in glutathione transferase activity
Specific function: Conjugation of reduced glutathione to a wide number of exogenous and endogenous hydrophobic electrophiles.
Domains: GST_C (PF00043), GST_N (PF02798)

Reactions
RX+Glutathione = HX+R-S-glutathione (experimental data)
RX+Glutathione = Halide + R-S-Glutathione (experimental data; R03522)
Naphthalene epoxide + Glutathione = (1R)-Hydroxy-(2R)-glutathionyl-1,2-dihydronaphthalene (experimental data; R07002)
(1S,2R)-Naphthalene 1,2-oxide + Glutathione = (1R)-Glutathionyl-(2R)-hydroxy-1,2-dihydronaphthalene (experimental data; R07003)
(1S,2R)-Naphthalene 1,2-oxide + Glutathione = (1S)-Hydroxy-(2S)-glutathionyl-1,2-dihydronaphthalene (experimental data; R07004)
1-Nitronaphthalene-7,8-oxide + Glutathione = 1-Nitro-7-hydroxy-8-glutathionyl-7,8-dihydronaphthalene (experimental data; R07023)
1-Nitronaphthalene-7,8-oxide + Glutathione = 1-Nitro-7-glutathionyl-8-hydroxy-7,8-dihydronaphthalene (experimental data; R07024)
1-Nitronaphthalene-5,6-oxide + Glutathione = 1-Nitro-5-hydroxy-6-glutathionyl-5,6-dihydronaphthalene (experimental data; R07025)
1-Nitronaphthalene-5,6-oxide + Glutathione = 1-Nitro-5-glutathionyl-6-hydroxy-5,6-dihydronaphthalene (experimental data; R07026)
Bromobenzene-3,4-oxide + Glutathione = 3,4-Dihydro-3-hydroxy-4-S-glutathionyl bromobenzene (experimental data; R07069)
Bromobenzene-2,3-oxide + Glutathione = 2,3-Dihydro-2-S-glutathionyl-3-hydroxy bromobenzene (experimental data; R07070)
Benzo[a]pyrene-4,5-oxide + Glutathione = 4,5-Dihydro-4-hydroxy-5-S-glutathionyl-benzo[a]pyrene (experimental data; R07083)
reaction R07084 (experimental data)
2,2-Dichloroacetaldehyde + Glutathione = S-(2,2-Dichloro-1-hydroxy)ethyl glutathione (experimental data; R07091)
reaction R07092 (experimental data)
reaction R07093 (experimental data)
2-(S-Glutathionyl)acetyl chloride + Glutathione = 2-(S-Glutathionyl)acetyl glutathione + Hydrochloric acid (experimental data; R07094)
reaction R07100 (experimental data)
reaction R07113 (experimental data)
reaction R07116 (experimental data)
reaction R08280 (experimental data)
2,3-Epoxyaflatoxin B1 + Glutathione = Aflatoxin B1exo-8,9-epoxide-GSH (experimental data; R09409)

Pathways
Chemical carcinogenesis - DNA adducts (map05204); Drug metabolism - cytochrome P450 (map00982); Glutathione metabolism (map00480); Metabolism of xenobiotics by cytochrome P450 (map00980)

Associated metabolites
Glutathione (PMID 17139284, 17016423, 11173863, 11684093); Sulfate; Water; Hydrochloric acid; Naphthalene epoxide; (1R)-Hydroxy-(2R)-glutathionyl-1,2-dihydronaphthalene; (1S,2R)-Naphthalene 1,2-oxide; (1R)-Glutathionyl-(2R)-hydroxy-1,2-dihydronaphthalene; (1S)-Hydroxy-(2S)-glutathionyl-1,2-dihydronaphthalene; 1-Nitronaphthalene-7,8-oxide; 1-Nitro-7-hydroxy-8-glutathionyl-7,8-dihydronaphthalene; 1-Nitro-7-glutathionyl-8-hydroxy-7,8-dihydronaphthalene; 1-Nitronaphthalene-5,6-oxide; 1-Nitro-5-hydroxy-6-glutathionyl-5,6-dihydronaphthalene; 1-Nitro-5-glutathionyl-6-hydroxy-5,6-dihydronaphthalene; Bromobenzene-3,4-oxide; 3,4-Dihydro-3-hydroxy-4-S-glutathionyl bromobenzene; Bromobenzene-2,3-oxide; 2,3-Dihydro-2-S-glutathionyl-3-hydroxy bromobenzene; Benzo[a]pyrene-4,5-oxide; 4,5-Dihydro-4-hydroxy-5-S-glutathionyl-benzo[a]pyrene; Benzo[a]pyrene-7,8-diol; 7,8-Dihydro-7-hydroxy-8-S-glutathionyl-benzo[a]pyrene; 2,2-Dichloroacetaldehyde; S-(2,2-Dichloro-1-hydroxy)ethyl glutathione; 1,1-Dichloroethylene epoxide; 2-(S-Glutathionyl)acetyl chloride; Chloroacetyl chloride; S-(2-Chloroacetyl)glutathione; 2-(S-Glutathionyl)acetyl glutathione; Trichloroethylene; S-(1,2-Dichlorovinyl)glutathione; 1,2-Dibromoethane; Hydrogen Ion; Glutathione episulfonium ion; Bromide; 2-Bromoacetaldehyde; S-(Formylmethyl)glutathione; Aldophosphamide; 4-Glutathionyl cyclophosphamide; 2,3-Epoxyaflatoxin B1; Aflatoxin B1exo-8,9-epoxide-GSH

Gene Ontology
Biological process: xenobiotic metabolic process; glutathione metabolic process
Cellular component: endoplasmic reticulum membrane
Function: catalytic activity; glutathione transferase activity; transferase activity, transferring alkyl or aryl (other than methyl) groups; transferase activity
Molecular function: glutathione transferase activity
Process: metabolic process

References
PMID 15489334, PMID 19608861, PMID 8473333